CPD-5161 (cpd24555) in ModelSEED biochemistry

formula C108H178N2O27P2, charge -2, mass 1998.0; SMILES CC(=O)N[C@H]1[C@H](O[C@H]2[C@H](O)[C@@H](NC(C)=O)[C@@H](OP(=O)([O-])OP(=O)([O-])OCCC(C)CC/C=C(/C)CC/C=C(/C)CC/C=C(/C)CC/C=C(/C)CC/C=C(/C)CC/C=C(/C)CC/C=C(/C)CC/C=C(/C)CC/C=C(/C)CC/C=C(/C)CC/C=C(/C)CC/C=C(/C)CC/C=C(\C)CC/C=C(\C)CCC=C(C)C)O[C@@H]2CO)O[C@H](CO)[C@@H](O[C@@H]2O[C@H](CO)[C@@H](O)[C@H](O[C@H]3O[C@H](CO)[C@@H](O)[C@H](O)[C@@H]3O)[C@@H]2O)[C@@H]1O; InChIKey ZTJFEYPCTFISRM-VEZSZZSESA-L

Synonyms: a (mannosyl)2-(N-acetylglucosaminyl)2-diphosphodolichol; alpha-D-mannosyl-(1->3)-beta-D-mannosyl-(1->4)-N-acetyl-beta-D-glucosaminyl-(1->4)-N-acetyl-alpha-D-glucosaminyl-diphosphodolichol

MetaCyc CPD-5161

Formed in:
- GDP-mannose + ALPHA-D-MANNOSYLCHITOBIO <=> GDP + H+ + CPD-5161 (rxn24081, EC 2.4.1.132)
Consumed in:
- GDP-mannose + CPD-5161 <=> GDP + H+ + CPD-5162 (rxn24083, EC 2.4.1.257)